MNXR205500: reaction in the MetaNetX namespace

Reaction: (2E)-dodecenoyl-CoA (MNXM1104661) + 4 H(+) (MNXM1) = 5-Dodecenoyl-CoA (MNXM1554105)
Mass and charge balanced.

The same reaction in each source database:
- VMH HMR_3272: trans-Dodec-2-enoyl-CoA => Cis-Laur-5-Enoyl Coenzyme A
- VMH HMR_3375: trans-Dodec-2-enoyl-CoA => Cis-Laur-5-Enoyl Coenzyme A
